Class: enzyme

Ligands:
- Approved drug: pimecrolimus (inhibitor, inhibition, selective; pIC50 8.2; rat; PMID 9808344)
- Approved drug: sirolimus (inhibitor, inhibition; pKi 9.7; human; PMID 9857082)
- Approved drug: tacrolimus (inhibitor, inhibition, selective; pKi 9.4; human; PMID 9857082)
- SLF (inhibitor; pIC50 6.9; human; PMID 22455398)
- cycloheximide (inhibitor, inhibition; pIC50 5.5; human; PMID 10479292)
- zotarolimus (inhibitor, binding; pIC50 8.6; human; PMID 16449248)

Target: FKBP prolyl isomerase 1A
Family: Peptidyl-prolyl cis/trans isomerases
Genes: human FKBP1A; mouse Fkbp1a; rat Fkbp1a